Pathway figure: Influenza HA-induced degradation of IFNAR1 blocks the IFNAR signaling pathway
Paper: Viral dedication to vigorous destruction of interferon receptors. Chuan Xia, et al. Virology. 2018 Sep;522:19-26. PMC6087481, F2
Automatic matches of the figure's words to Homo sapiens gene names (unchecked): IFNAR1, JAK1, STAT2, STAT1, TYK2, IRF9
Automatic matches of the figure's words to Mus musculus gene names (unchecked): Ifnar1, Jak1, Stat2, Stat1, Tyk2, Irf9, Ifnar2

Caption: (A)Type I IFNs (IFN-α/β) bind to their receptor IFNAR, which is composed of IFNAR1 and IFNAR2. This interaction elicits the JAK/STAT signaling pathway. JAK1 and TYK2 phosphorylate STAT1 and STAT2, which form a trimeric complex with IRF9, translocate to the nucleus, and bind to interferon stimulated response elements (ISRE), leading to the expression of interferon-stimulated genes (ISGs). ISGs encode antiviral proteins, which establish an anti-viral status. (B) During IAV infection, hemagglutinin protein induces phosphorylation and ubiquitination of IFNAR1, leading to the degradation of this receptor. This process will deplete cellular IFNAR1, which in turn suppresses the JAK/STAT activation and inhibits the expression of ISGs.
